# Fusaproliferin
KEGG compound C20591
Also called: (-)-Fusaproliferin

[Properties]
  Formula: C27H40O5
  Exact mass: 444.2876
  Mol weight: 444.60

[Classification]
  Natural toxins > Fungal toxins > Mycotoxins > Others

[Cross-references]
  PubChem: 172232328
